Organism: Legionella pneumophila (strain Paris)

Sub-pathway: 5-aminolevulinate from L-glutamyl-tRNA(Glu)
Step 1 of 2: Glutamyl-tRNA reductase, gene hemA (lpp2283), UniProt Q5X2V4, EC 1.2.1.70
  (S)-4-amino-5-oxopentanoate + tRNA(Glu) + NADP(+) = L-glutamyl-tRNA(Glu) + NADPH + H(+) [RHEA:12344]
  Function: Catalyzes the NADPH-dependent reduction of glutamyl-tRNA(Glu) to glutamate 1-semialdehyde (GSA).
  Evidence for the pathway: by sequence model
Step 2 of 2: Glutamate-1-semialdehyde 2,1-aminomutase, gene hemL (lpp1491), UniProt Q5X529, EC 5.4.3.8
  (S)-4-amino-5-oxopentanoate = 5-aminolevulinate [RHEA:14265]
  Cofactors: pyridoxal 5'-phosphate
  Location: Cytoplasm
  Evidence for the pathway: by sequence model

Sub-pathway: coproporphyrinogen-III from 5-aminolevulinate
Step 2 of 4: Porphobilinogen deaminase, gene hemC (lpp2791), UniProt Q5X1F2, EC 2.5.1.61
  4 porphobilinogen + H2O = hydroxymethylbilane + 4 NH4(+) [RHEA:13185]
  Cofactors: dipyrromethane
  Evidence for the pathway: by sequence model
Step 4 of 4: Uroporphyrinogen decarboxylase, gene hemE (lpp2010), UniProt Q5X3M4, EC 4.1.1.37
  uroporphyrinogen III + 4 H(+) = coproporphyrinogen III + 4 CO2 [RHEA:19865]
  Location: Cytoplasm
  Evidence for the pathway: by sequence model

Sub-pathway: protoporphyrinogen-IX from coproporphyrinogen-III (O2 route)
Step 1 of 1: Oxygen-dependent coproporphyrinogen-III oxidase, gene hemF (lpp1223), UniProt Q5X5U7, EC 1.3.3.3
  coproporphyrinogen III + O2 + 2 H(+) = protoporphyrinogen IX + 2 CO2 + 2 H2O [RHEA:18257]
  Cofactors: a divalent metal cation
  Location: Cytoplasm
  Evidence for the pathway: by sequence model

Pathway: protoporphyrin-IX biosynthesis (porphyrin-containing compound metabolism) in Legionella pneumophila (strain Paris).
